Organism: Xanthomonas campestris pv. campestris (strain ATCC 33913 / DSM 3586 / NCPPB 528 / LMG 568 / P 25)

Member: Phosphatidylglycerol--prolipoprotein diacylglyceryl transferase, gene lgt (XCC0786), UniProt Q8PCE8, EC 2.5.1.145
  L-cysteinyl-[prolipoprotein] + a 1,2-diacyl-sn-glycero-3-phospho-(1'-sn-glycerol) = an S-1,2-diacyl-sn-glyceryl-L-cysteinyl-[prolipoprotein] + sn-glycerol 1-phosphate + H(+) [RHEA:56712]
  Location: Cell inner membrane; Multi-pass membrane protein
  Evidence for the pathway: by sequence model

Pathway: lipoprotein biosynthesis (diacylglyceryl transfer) (protein modification) in Xanthomonas campestris pv. campestris (strain ATCC 33913 / DSM 3586 / NCPPB 528 / LMG 568 / P 25).
